Protein composition of affinity-purified exon and B-like complexes

Organism: Plasmodium falciparum 3D7
Source: Malaria Parasite Metabolic Pathways (MPMP)

Category: Genetic Information Processing > Transcription- Biogenesis of RNA

Roles in the map and the genes that fill them:
- PF3D7_1414800: small nuclear ribonucleoprotein-associated protein B, putative
- PF3D7_1125500: small nuclear ribonucleoprotein Sm D1, putative
- PF3D7_0218500: small nuclear ribonucleoprotein Sm D2, putative
- PF3D7_0909800
- PF3D7_1350200: small nuclear ribonucleoprotein E, putative
- PF3D7_1126900: small nuclear ribonucleoprotein F, putative
- PF3D7_0822300: small nuclear ribonucleoprotein G, putative
- PF3D7_1367100: U1 small nuclear ribonucleoprotein 70 kda homolog, putative
- PF3D7_1306900: U1 small nuclear ribonucleoprotein A, putative
- PF3D7_0812700: U1 small nuclear ribonucleoprotein c, putative
- PF3D7_1445900: ATP-dependent RNA helicase ddx17
- PF3D7_1369700: U2 small nuclear ribonucleoprotein A', putative
- PF3D7_0935000: U2 small nuclear ribonucleoprotein B'', putative
- PF3D7_1474500: splicing factor 3A subunit 1, putative
- PF3D7_0619900
- PF3D7_0924700: splicing factor 3A subunit 3, putative
- PF3D7_0308900
- PF3D7_1461600: splicing factor 3B subunit 2, putative
- PF3D7_1234800: splicing factor 3B subunit 3, putative
- PF3D7_1420000: splicing factor 3B subunit 4, putative
- PF3D7_1224900: splicing factor 3B subunit 6, putative
- PF3D7_1018500: pre-mRNA splicing factor rds3, putative
- PF3D7_1355800: splicing factor 3B subunit 5, putative
- PF3D7_0917600: pre-mRNA-splicing factor ATP-dependent RNA helicase PRP43, putative
- PF3D7_0323500: survival motor neuron-like protein
- PF3D7_1119300: splicing factor U2AF small subunit, putative
- PF3D7_1468800
- PF3D7_0508700: pre-mRNA-processing ATP-dependent RNA helicase PRP5, putative
- PF3D7_1402700: U2 snRNP-associated SURP motif-containing protein, putative
- PF3D7_0405400: pre-mRNA-processing-splicing factor 8, putative
- PF3D7_0422500: pre-mRNA-splicing helicase BRR2, putative
- PF3D7_1451100: elongation factor 2
- PF3D7_0822800: U5 small nuclear ribonucleoprotein 40 kda protein, putative
- PF3D7_1110200: pre-mRNA-processing factor 6, putative
- PF3D7_1231500: mitosis protein dim1, putative
- PF3D7_0518500: ATP-dependent RNA helicase DDX23, putative
- PF3D7_1031600: gametocyte exported protein 15 conserved Plasmodium protein, unknown function
- PF3D7_0520300
- PF3D7_0819900: U6 snRNA-associated Sm-like protein LSm3, putative
- PF3D7_1107000: U6 snRNA-associated Sm-like protein LSm4, putative
- PF3D7_1325000: U6 snRNA-associated Sm-like protein LSm6, putative
- PF3D7_1209200: U6 snRNA-associated Sm-like protein LSm7, putative
- PF3D7_0829300
- PF3D7_1309300: U4/U6 small nuclear ribonucleoprotein PRP3, putative
- PF3D7_1343900: U4/U6 small nuclear ribonucleoprotein PRP4, putative
- PF3D7_0804800: peptidyl-prolyl cis-trans isomerase
- PF3D7_0409100
- PF3D7_1123900: 13 kda ribonucleoprotein-associated protein, putative
- PF3D7_0323700: U4/U6.U5 tri-snRNP-associated protein 1, putative
- PF3D7_1317000: U4/U6.U5 tri-snRNP-associated protein 2, putative
- PF3D7_0818000: U4/U6.U5 small nuclear ribonucleoprotein, putative
- PF3D7_1243100: zinc finger protein, putative
- PF3D7_1132600: pre-mRNA-splicing factor 38A, putative
- PF3D7_1324200: micro-fibrillar-associated protein, putative
- PF3D7_1306800: RED-like protein, putative
- PF3D7_1311200: transducin beta-like protein tbl1, putative
- PF3D7_1237800: ubiquitin-like modifier HUB1, putative
- PF3D7_1033600: pre-mRNA-splicing factor cef1, putative
- PF3D7_0614400: pre-mRNA-splicing factor CWF7, putative
- PF3D7_0302000
- PF3D7_0722500: pre-mRNA-splicing factor CWC15, putative
- PF3D7_1138600: beta-catenin-like protein 1, putative
- PF3D7_0608100: conserved Plasmodium protein, unknown function
- PF3D7_1235900: pre-mRNA-splicing factor SYF1, putative
- PF3D7_0403700: pre-mRNA-splicing factor CLF1, putative
- PF3D7_1472000: pre-mRNA-splicing factor ISY1, putative
- PF3D7_0218700: pre-mRNA-processing protein 45, putative
- PF3D7_1352700: intron-binding protein aquarius, putative
- PF3D7_0528700: peptidyl-prolyl cis-trans isomerase
- PF3D7_0522800: pre-mRNA-splicing factor BUD31, putative
